EC 4.1.1.31: phosphoenolpyruvate carboxylase (BRENDA) (part 1 of 6)
Reaction: phosphate + oxaloacetate = phosphoenolpyruvate + HCO3-
Class: Lyases > Carbon-carbon lyases > Carboxy-lyases
Synonyms: Carboxylase, phosphopyruvate (phosphate), PEP carboxylase, Phosphoenolpyruvic carboxylase, Phosphoenolpyruvate carboxylase, PEPC, phosphoenolpyruvate carboxykinase, PEPCK, PEPK, CP21, CP28, CP46, PEPCase, PEPC1, PEPC2, S.minutum PEPC1, PEPC(p102)kinase, PPC, Hvpepc4, Hvpepc3, Hvpepc5, PEOC, SvPEPC, PEPC3, PpcA, Atppc1, Atppc2, Atppc3, Atppc4, Ljpepc1, PEP-carboxylase, CrPpc1, Class-1 PEPC, CrPpc2, Class-2 PEPC, C4 PEPC, PPC1, PPCK1, PPCK2, bacterial-type PEPC, BTPC, photosynthetic phosphoenolpyruvate carboxylase, C4-PEPC, Osppc4, Osppc2a, PEPC7, PTPC, plant-type phosphoenolpyruvate carboxylase, bacterial-type phosphoenolpyruvate carboxylase, BPTC, archaeal-type phosphoenolpyruvate carboxylase, PepcA, phosphoenol pyruvate carboxylase, SSO2256, atPEPC, PEPCase1, Sb02g021090, PPC2, Sb04g008720, NCgl1523, PPC4, PPC2a, OJ1484_G09.129-1, AT1G53310, PPC3, PpcA1, SORBI_3007G106500
MetaCyc pathways: C4 photosynthetic carbon assimilation cycle, NAD-ME type; C4 photosynthetic carbon assimilation cycle, NADP-ME type; C4 photosynthetic carbon assimilation cycle, PEPCK type; CO2 fixation into oxaloacetate (anaplerotic); Methanobacterium thermoautotrophicum biosynthetic metabolism; ethene biosynthesis V (engineered); formaldehyde assimilation I (serine pathway); gluconeogenesis I; gluconeogenesis II (Methanobacterium thermoautotrophicum); mixed acid fermentation; nitrogen remobilization from senescing leaves; partial TCA cycle (obligate autotrophs); superpathway of glyoxylate cycle and fatty acid degradation
BRENDA pathways: C4 and CAM-carbon fixation; gluconeogenesis; photosynthesis
KEGG pathways: Biosynthesis of secondary metabolites; Carbon fixation in photosynthetic organisms; Glycolysis / Gluconeogenesis; Methane metabolism; Microbial metabolism in diverse environments; Pyruvate metabolism

Kerr, M.W.; Robertson, A. Properties of phosphoenolpyruvate carboxylase isolated from maize leaves (1971), Biochem. J., 125, 34.
Organisms: Zea mays
Substrates and products: phosphoenolpyruvate + CO2 -> phosphate + oxaloacetate
Source tissue: leaf
Molecular weight: 340000 Da (analytical ultracentrifugation)
pH stability: 7 (15°C, in presence of 1 mM dithiothreitol)
Thermal stability: 15 °C (pH 7.0, in presence of 1 mM dithiothreitol)

McDaniel, H.G.; Siu, P.M.L. Purification and characterization of phosphoenolpyruvate carboxylase from Plasmodium berghei (1972), J. Bacteriol., 109, 385-390.
Organisms: Plasmodium berghei
Substrates and products: phosphoenolpyruvate + CO2 -> phosphate + oxaloacetate; phosphoenolpyruvate + HCO3- -> phosphate + oxaloacetate
Metals and ions: Mg2+ (Km: 1.3 mM)
Inhibitors (-): ADP; Asp; ATP; Chloroquine; citrate; EDTA; GDP; GTP; oxaloacetate
KM: 2 mM for HCO3-; 2.6 mM for phosphoenolpyruvate
Specific activity: 1.5 µmol/min/mg
Molecular weight: 280000 Da (sucrose density gradient centrifugation)
Storage: -12°C, 0.4 M potassium phosphate buffer containing 0.5 M glucose, 1 mM EDTA, 1 mM MgCl2, no loss of activity after 3 months

Wohl, R.C.; Markus, G. Phosphoenolpyruvate carboxylase of Escherichia coli (1972), J. Biol. Chem., 247, 5785-5792.
Organisms: Escherichia coli, Escherichia coli B / ATCC 11303
Substrates and products: phosphoenolpyruvate + CO2 -> phosphate + oxaloacetate [Escherichia coli, Escherichia coli B / ATCC 11303]
Cofactors: acetyl-CoA (activates) [Escherichia coli]
Activators (+): 2-mercaptoethanol (activates) [Escherichia coli]; fructose diphosphate (activates) [Escherichia coli]; GTP (activates) [Escherichia coli]
Inhibitors (-): NEM [Escherichia coli]
KM: 0.6 mM for phosphoenolpyruvate [Escherichia coli]
Specific activity: 30 µmol/min/mg [Escherichia coli]
Subunits: tetramer (4 * 93000, SDS-PAGE) [Escherichia coli]
Molecular weight: 93000 Da (4 * 93000, SDS-PAGE) [Escherichia coli]; 361000 Da (calculation from sedimentation and diffusion measurement) [Escherichia coli]; 400000 Da (calculation from sedimentation velocity) [Escherichia coli]

Yoshinaga, T.; Teraoka, H.; Izui, K.; Katsuki, H. Molecular properties of phosphoenolpyruvate carboxylase of Escherichia coli W (1974), J. Biochem., 75, 913-924.
Organisms: Escherichia coli
Substrates and products: phosphoenolpyruvate + CO2 -> phosphate + oxaloacetate
Subunits: tetramer

Miziorko, H.M.; Nowak, T.; Mildvan, A.S. Spinach leaf phosphoenolpyruvate carboxylase: purification, properties, and kinetic studies (1974), Arch. Biochem. Biophys., 163, 378-389.
Organisms: Spinacia oleracea
Substrates and products: phosphoenolpyruvate + CO2 -> phosphate + oxaloacetate
Metals and ions: Mg2+ (activates); Mn2+ (activates)
Inhibitors (-): D-Phospholactate; L-lactate; L-phospholactate; methyl phosphate; oxalate; phosphite; Phosphoglycolate
KM: 0.1 mM for phosphoenolpyruvate (with Mn2+ as activator); 0.108 mM for phosphoenolpyruvate (with Mg2+ as activator); 1.1 mM for phosphoenolpyruvate (without activator)
kcat: 43 s-1 for phosphoenolpyruvate (with Mn2+ as activator); 69 s-1 for phosphoenolpyruvate (with Mg2+ as activator)
Subunits: tetramer (4 * 130000, SDS-PAGE)
Molecular weight: 130000 Da (4 * 130000, SDS-PAGE); 560000 Da (gel filtration)
Stability: desalted enzyme, in Tris buffer, pH 7.5, room temperature, half-life is 3-4 h
Storage: 4°C, in 50% ammonium sulfate, stable for 2-3 weeks

Hoban, D.J.; Lyric, R.M. Phosphoenolpyruvate carboxylase of Thiobacillus thioparus. I. General properties (1975), Can. J. Biochem., 53, 875-880.
Organisms: Thiobacillus thioparus
Substrates and products: phosphoenolpyruvate + CO2 -> phosphate + oxaloacetate; phosphoenolpyruvate + HCO3- -> phosphate + oxaloacetate
Metals and ions: Mg2+ (Km: 0.37 mM)
Activators (+): dioxane (stimulates)
Inhibitors (-): Asp (L-Asp, competitive); malate (competitive; L-malate); phosphate (orthophosphate is noncompetitive with phosphoenolpyruvate)
KM: 0.44 mM for phosphoenolpyruvate; 0.89 mM for HCO3-
Specific activity: 0.32 µmol/min/mg
pH optimum: 5.3 (tricine buffer); 7.4 (Tris-HCl buffer)
Storage: -18°C, 10 mM 2-mercaptoethanol, stable for several weeks

Jones, R.; Wilkins, M.B.; Fewson, C.A.; Malcolm, A.D.B. Purification and properties of phosphoenolpyruvate carboxylase from a crassulacean plant Bryophyllum fedtschenkoi (1976), Biochem. Soc. Trans., 4, 1042-1043.
Organisms: Kalanchoe fedtschenkoi
Substrates and products: phosphoenolpyruvate + CO2 -> phosphate + oxaloacetate
KM: 0.3 mM for phosphoenolpyruvate
Specific activity: 0.23-0.26 µmol/min/mg
Source tissue: leaf (from young plants grown under controlled short-day conditions and an extraction buffer containing EDTA)
Subunits: x * 105000
Molecular weight: 105000 Da (x * 105000)
Thermal stability: reversible loss of activity between 30°C and 45°C, may represent a temperature-dependent equilibrium between two forms of enzyme

Mukerji, S.K. Corn leaf phosphoenolpyruvate carboxylases. Purification and properties of two isoenzymes (1977), Arch. Biochem. Biophys., 182, 343-351.
Organisms: Zea mays
Substrates and products: phosphoenolpyruvate + CO2 -> phosphate + oxaloacetate; phosphoenolpyruvate + HCO3- -> phosphate + oxaloacetate
Metals and ions: Mg2+ (activates); Mg2+ (Km for isoenzyme PC-II: 0.015 mM); Mg2+ (Km for isoenzyme PC-I: 0.032 mM); Mn2+ (Km for isoenzyme PC-II: 0.0067 mM); Mn2+ (Km for isoenzyme PC-I: 0.0102 mM)
KM: 0.047 mM for phosphoenolpyruvate (isoenzyme PC-II); 0.1 mM for phosphoenolpyruvate (isoenzyme PC-I); 1.28 mM for HCO3- (isoenzyme PC-II); 1.45 mM for HCO3- (isoenzyme PC-I)
Source tissue: leaf
Molecular weight: 225700 Da (sucrose density gradient centrifugation, isoenzyme PC-I); 270800 Da (sucrose density gradient centrifugation, isoenzyme PC-II)
Temperature optimum: 40 °C (isoenzyme PC-I)
Thermal stability: 45 °C (50% inactivation after 87 s, isoenzyme PC-I. 50% inactivation after 100 s, isoenzyme PC-II); 50 °C (50% inactivation after 18 s, isoenzyme PC-I. 50% inactivation after 28 s, isoenzyme PC-II); 55 °C (50% inactivation after 13 s, isoenzyme PC-I. 50% inactivation after 17 s, isoenzyme PC-II)
Purification: isoenzyme PC-I and PC-II

Jones, R.; Wilkins, M.B.; Coggins, J.R.; Fewson, C.A.; Malcolm, A.D.B. Phosphoenolpyruvate carboxylase from the crassulacean plant Bryophyllum fedtschenkoi Hamet et Perrier (1978), Biochem. J., 175, 391-406.
Organisms: Kalanchoe fedtschenkoi
Natural substrates and products: Phosphoenolpyruvate + CO2 -> ? (possible role of the enzyme in controlling a circadian rhythm of CO2 fixation)
Substrates and products: phosphoenolpyruvate + CO2 -> phosphate + oxaloacetate
Activators (+): Polyethylene glycol (required for maximal activity)
Inhibitors (-): malate; phosphate
KM: 0.7 mM for phosphoenolpyruvate (in absence of effectors, at 25°C); 1.7 mM for phosphoenolpyruvate (at 14°C); 2.4 mM for phosphoenolpyruvate (at 40°C)
Specific activity: 26 µmol/min/mg
Subunits: tetramer (4 * 105000, SDS-PAGE)
Molecular weight: 105000 Da (4 * 105000, SDS-PAGE); 500000 Da (gel filtration)
pH optimum: 5.8 (double optimum at pH 5.8 and pH 7.8); 7.8 (double optimum at pH 5.8 and at pH 7.8)
pH range: 5.8-7.8 (double optimum at pH 5.8 and at pH 7.8, minimum at pH 6.6)
Thermal stability: 50 °C (10 min, only small activity loss below 50°C); 55-57 °C (10 min, 50% denaturation)
Stability: thiol protecting agents stabilize during purification
Storage: 4°C, in (NH4)2SO4 suspension, 1 month stable

Schwitzguebel, J.P.; Ettlinger, L. Phosphoenolpyruvate carboxylase from Acetobacter aceti (1979), Arch. Microbiol., 122, 109-115.
Organisms: Acetobacter aceti
Substrates and products: phosphoenolpyruvate + CO2 -> phosphate + oxaloacetate; phosphoenolpyruvate + HCO3- -> phosphate + oxaloacetate
Cofactors: acetyl-CoA (absolute requirement for acetyl-CoA or propionyl-CoA)
Metals and ions: Co2+ (divalent cation required, Mn2+, Co2+ and Mg2+. Co2+ is less effective than Mg2+ or Mn2+); Co2+ (maximal activity at 1 mM Co2+, strong decrease of activity above 4 mM); Co2+ (Km: 0.26 mM); Mg2+ (Km: 0.77 mM); Mg2+ (divalent cation required, Mn2+, Co2+ and Mg2+); Mn2+ (divalent cation required, Mn2+, Co2+ and Mg2+); Mn2+ (Km: 0.12 mM); Mn2+ (maximal activity at 0.5 mM Mn2+, strong decrease of activity above 2 mM)
Activators (+): propionyl-CoA (absolute requirement for acetyl-CoA or propionyl-CoA)
Inhibitors (-): 2-oxoglutarate; Asp; citrate; Co2+ (maximal activity at 1 mM Co2+, strong decrease of activity above 4 mM); fumarate; Glu; Mn2+ (maximal activity at 0.5 mM Mn2+, strong decrease of activity above 2 mM); p-hydroxymercuribenzoate (glutathione protects); PCMB (glutathione protects); succinate
KM: 0.49 mM for phosphoenolpyruvate; 3 mM for HCO3-
Specific activity: 15.9 µmol/min/mg
Molecular weight: 380000-400000 Da (gel filtration)
pH optimum: 7.5
pH range: 6.5-9 (about 80% of maximal activity at pH 6.5 and at pH 9.0)
Temperature optimum: 55 °C
Thermal stability: 60-65 °C (rapid inactivation)

Mares, J.; Barthova, J.; Leblova, S. Purification and properties of phosphoenolpyruvate carboxylase from green leaves of maize (1979), Collect. Czech. Chem. Commun., 44, 1835-1840.
Organisms: Zea mays
Substrates and products: phosphoenolpyruvate + CO2 -> phosphate + oxaloacetate
Metals and ions: Mg2+ (required); Mg2+ (Km: 0.8 mM)
Activators (+): fructose 1,6-bisphosphate (weak activation); glucose 1-phosphate (weak activation); glucose 6-phosphate (significant activation); Gly (significant activation)
Inhibitors (-): ADP (competitive); Asp; ATP (competitive); citrate; Cl-; malate; pyruvate
KM: 1.05 mM for phosphoenolpyruvate
Specific activity: 23.58 µmol/min/mg
Source tissue: leaf
Molecular weight: 405000 Da (gel filtration)
pH optimum: 7.9-8.3
Storage: -18°C, 20% sucrose solution, stable for 14 days

Pays, A.G.G.; Jones, R.; Wilkins, M.B.; Fewson, C.A.; Malcolm, A.D.B. Kinetic analysis of effectors of phosphoenolpyruvate carboxylase from Bryophyllum fedtschenkoi (1980), Biochim. Biophys. Acta, 614, 151-162.
Organisms: Kalanchoe fedtschenkoi
Substrates and products: phosphoenolpyruvate + CO2 -> phosphate + oxaloacetate
Activators (+): fructose 6-phosphate (activates at pH 7.8); galactose 6-phosphate (activates at pH 7.8); glucose 1-phosphate (activates at pH 7.8); malonate (inhibits at pH 7.8, increases activity at pH 5.8)
Inhibitors (-): malate; malonate (inhibits at pH 7.8, increases activity at pH 5.8)

Daniel, P.P.; Bryant, J.A.; Woodward, F.I. Phosphoenolpyruvate carboxylase from pennywort (Umbilicus rupestris) (1984), Biochem. J., 218, 387-393.
Organisms: Umbilicus rupestris
Natural substrates and products: Phosphoenolpyruvate + CO2 -> ? (Umbilicus rupestris switches from C3 photosynthesis to an incomplete form of crassulacean acid metabolism, referred to as CAM-idling, when exposed to water stress. This switch is accompanied by an increase in the activity of phosphoenolpyruvate carboxylase)
Substrates and products: phosphoenolpyruvate + CO2 -> phosphate + oxaloacetate
Activators (+): glucose 6-phosphate (maximal activation at 2 mM)
Inhibitors (-): ADP; Asp; ATP; citrate; malate (L-malate)
KM: 0.2 mM for phosphoenolpyruvate (pH 8.2, enzyme from water stressed plants); 0.23 mM for phosphoenolpyruvate (pH 8.2); 0.86 mM for phosphoenolpyruvate (pH 7.2, enzyme from water stressed plants); 1.25 mM for phosphoenolpyruvate (pH 7.2)
Source tissue: leaf
Molecular weight: 185300 Da (gel filtration)
pH optimum: 8-8.2

Ishijima, S.; Fujita, N.; Sabe, H.; Izui, K.; Katsuki, H. Improved method for large scale purification of the phosphoenolpyruvate carboxylase of Escherichia coli K-12 (1984), J. Gen. Appl. Microbiol., 30, 27-33.
Organisms: Escherichia coli
Substrates and products: phosphoenolpyruvate + CO2 -> phosphate + oxaloacetate
Purification: large scale purification

Vance, C.P.; Stade, S. Alfalfa root nodule carbon dioxide fixation. II. Partial purification and characterization of root nodule phosphoenolpyruvate carboxylase (1984), Plant Physiol., 75, 261-264.
Organisms: Medicago sativa
Substrates and products: phosphoenolpyruvate + CO2 -> phosphate + oxaloacetate
Metals and ions: Mg2+ (Km: 0.1 mM)
Inhibitors (-): AMP (slight); Ca2+ (substitution of 20 mM CaCl2 for 20 mM MgCl2 results in 90-100% inhibition); malate; Mn2+ (substitution of 20 mM MnCl2 for 20 mM MgCl2 results in 90-100% inhibition); Zn2+ (substitution of 20 mM ZnCl2 for 20 mM MgCl2 results in 90-100% inhibition)
KM: 0.21 mM for phosphoenolpyruvate
Specific activity: 42.3 µmol/min/mg
Localisation: cytosol
Source tissue: root nodule
Subunits: x * 97000, SDS-PAGE
Molecular weight: 97000 Da (x * 97000, SDS-PAGE)
pH optimum: 7.5
pH range: 7-9 (50% of maximal activity at pH 7.0 and at pH 9.0)
Purification: partial

Schnabl, H.; Kottmeier, C. Properties of phosphoenolpyruvate carboxylase in desalted extracts from isolated guard-cell protoplasts (1984), Planta, 162, 220-225.
Organisms: Vicia faba
Substrates and products: phosphoenolpyruvate + CO2 -> phosphate + oxaloacetate
Metals and ions: K+ (12 mM, stimulates by 40%)
Inhibitors (-): malate; phosphoenolpyruvate (above 1 mM)
KM: 0.21 mM for phosphoenolpyruvate
pH optimum: 8 (double optimum at pH 8.0 and pH 8.4); 8.4 (double optimum at pH 8.4 and pH 8.0)

Donovan, N.; Gibb, M.; Donkin, M.E.; Martin, E.S. A comparison of the kinetic properties of phosphoenolpyruvate carboxylase from guard-cell and mesophyll-cell protoplasts of Commelina communis (1985), Planta, 164, 115-120.
Organisms: Commelina communis
Substrates and products: phosphoenolpyruvate + CO2 -> phosphate + oxaloacetate
Activators (+): glucose 6-phosphate
Inhibitors (-): malate
Localisation: protoplast (mesophyll-cell)
Source tissue: guard cell

Singal, H.R.; Singh, R. Purification and properties of phosphoenolpyruvate carboxylase from immature pods of chickpea (Cicer arietinum L.) (1986), Plant Physiol., 80, 369-373.
Organisms: Cicer arietinum
Substrates and products: phosphoenolpyruvate + CO2 -> phosphate + oxaloacetate; phosphoenolpyruvate + HCO3- -> phosphate + oxaloacetate
Metals and ions: Mg2+ (required); Mg2+ (Km: 0.56 mM); Mn2+ (no activation); phosphate (activates)
Activators (+): 3-Phosphoglyceric acid (activates); alpha-glycerophosphate (activates); fructose 1,6-bisphosphate (activates); glucose 6-phosphate (activates)
Inhibitors (-): ATP; Ca2+ (5 mM, in presence of 5 mM Mg2+, 83% inhibition); CTP; GTP; malate; Mn2+ (5 mM, in presence of 5 mM Mg2+, 72% inhibition); oxaloacetate; UTP
KM: 0.74 mM for phosphoenolpyruvate; 7.6 mM for HCO3-
Specific activity: 0.137 µmol/min/mg
Source tissue: pod (immature)
Subunits: tetramer (4 * 50000, SDS-PAGE)
Molecular weight: 50000 Da (4 * 50000, SDS-PAGE); 200000 Da (gel filtration)
pH optimum: 8.1
Thermal stability: 45 °C (2 min, 56% loss of activity); 60 °C (2 min, complete loss of activity)
Storage: 0-4°C, stable for 3 d

Adams, C.A.; Leung, F.; Sun, S.S.M. Molecular properties of phosphoenolpyruvate carboxylase from C3, C3-C4 intermediate, and C4 Flaveria species (1986), Planta, 167, 218-225.
Organisms: Flaveria cronquistii, Flaveria floridana, Flaveria trinervia
Substrates and products: phosphoenolpyruvate + CO2 -> phosphate + oxaloacetate [Flaveria trinervia, Flaveria floridana, Flaveria cronquistii]
Source tissue: leaf [Flaveria trinervia, Flaveria floridana, Flaveria cronquistii]

Blanke, M.M.; Notton, B.A.; Hucklesby, D.P. Physical and kinetic properties of photosynthetic phosphoenolpyruvate decarboxylase in developing apple fruit (1986), Phytochemistry, 25, 601-606.
Organisms: Malus sp.
Protein: golden delicious, cox's orange Pippin
Substrates and products: phosphoenolpyruvate + CO2 -> phosphate + oxaloacetate
Metals and ions: Mg2+ (activates); Mn2+ (activates)
KM: 0.09 mM for phosphoenolpyruvate (golden delicious, vascular bundle or seed); 0.15 mM for phosphoenolpyruvate (cox's orange Pippin, vascular bundle); 0.17 mM for phosphoenolpyruvate (cox's orange Pippin, seeds)
Source tissue: fruit; seed; vascular bundle
Temperature optimum: 67 °C (activity increases from 20°C to 67°C)
Temperature range: 20-67 °C (activity increases from 20°C to 67°C)
Thermal stability: 67 °C (10 min, inactivation); 75 °C (3 min, inactivation)
Storage: -16°C, 10% glycerol, 1% bovine serum albumin, stable for up to 1 year
Purification: partial

Harpster, M.H.; Taylor, W.C. Maize phosphoenolpyruvate carboxylase. Cloning and characterization of mRNAs encoding isozymic forms (1986), J. Biol. Chem., 261, 6132-6136.
Organisms: Zea mays
Substrates and products: phosphoenolpyruvate + CO2 -> phosphate + oxaloacetate
Source tissue: leaf; root
Subunits: x * 96000, SDS-PAGE
Molecular weight: 96000 Da (x * 96000, SDS-PAGE)
Cloning: isozymic forms are encoded by a small gene family

Iglesias, A.A.; Gonzalez, D.H.; Andreo, C.S. Purification and molecular and kinetic properties of phosphoenolpyruvate carboxylase from Amaranthus viridis L. leaves (1986), Planta, 168, 239-244.
Organisms: Amaranthus viridis
Substrates and products: phosphoenolpyruvate + CO2 -> phosphate + oxaloacetate; phosphoenolpyruvate + HCO3- -> phosphate + oxaloacetate
Activators (+): glucose 6-phosphate
Inhibitors (-): 2-oxoglutarate; Asp; Glu; malate; oxaloacetate
KM: 0.17 mM for HCO3-; 0.29 mM for phosphoenolpyruvate
Specific activity: 17.1 µmol/min/mg
Source tissue: leaf
Subunits: tetramer (4 * 100000, SDS-PAGE)
Molecular weight: 100000 Da (4 * 100000, SDS-PAGE); 400000 Da (gel filtration)

Nimmo, G.A.; Nimmo, H.G.; Hamilton, I.D.; Fewson, C.A.; Wilkins, M.B. Purification of the phosphorylated night form and dephosphorylated day form of phosphoenolpyruvate carboxylase from Bryophyllum fedtschenkoi (1986), Biochem. J., 239, 213-220.
Organisms: Kalanchoe fedtschenkoi
Substrates and products: phosphoenolpyruvate + CO2 -> phosphate + oxaloacetate
Metals and ions: phosphate (the night form of the enzyme is phosphorylated, the phosphate is covalently bound to Ser, the day form of the enzyme is dephosphorylated)
Inhibitors (-): malate (the day form of the enzyme is 10times more sensitive than the night form of the enzyme)
Specific activity: 21 µmol/min/mg
Subunits: tetramer (4 * 112000, SDS-PAGE)
Molecular weight: 112000 Da (4 * 112000, SDS-PAGE); 310000 Da (gel filtration in presence of malate); 370000 Da (gel filtration in absence of malate)
Purification: 2 forms: a night form and a day form

Owttrim, G.W.; Colman, B. Purification and characterization of phosphoenolpyruvate carboxylase from a cyanobacterium (1986), J. Bacteriol., 168, 207-212.
Organisms: Coccochloris peniocystis
Substrates and products: phosphoenolpyruvate + CO2 -> phosphate + oxaloacetate; phosphoenolpyruvate + HCO3- -> phosphate + oxaloacetate
Cofactors: NADPH (activates)
Metals and ions: Co2+ (60% of the activation with Mg2+); Mg2+ (activates); Mg2+ (Km: 0.27 mM); Mn2+ (80% of the activation with Mg2+); NaCl (activation between 25 and 200 mM to a maximum of 14% a at 75 mM); Zn2+ (60% of the activation with Mg2+)
Activators (+): 3-Phosphoglyceric acid; pyruvate (activates)
Inhibitors (-): 2-oxoglutarate; alpha-Hydroxy-2-pyridylmethanesulfonate; ATP; citrate; isocitrate; Maleate; malonate; oxaloacetate; phosphate; Picolinic acid; quinolinic acid; SO42-
KM: 0.6 mM for phosphoenolpyruvate; 0.8 mM for HCO3-
Specific activity: 8.87 µmol/min/mg
Molecular weight: 560000 Da (gel filtration)
pH optimum: 8
Temperature optimum: 40 °C
Storage: -80°C, concentrated, undesalted solution containing 33% v/v glycerol, stable for at least 6 weeks

Andreo, C.S.; Gonzalez, D.H.; Iglesias, A.A. Higher plant phosphoenolpyruvate carboxylase (1987), FEBS Lett., 213, 1-8.
Organisms: Crassula argentea, Embryophyta, Escherichia coli, [Brevibacterium] flavum
Reaction and mechanism: phosphate + oxaloacetate = phosphoenolpyruvate + HCO3- (rapid equilibrium random bi bi mechanism with a dead end complex enzyme-bicarbonate) [[Brevibacterium] flavum]
Natural substrates and products: Phosphoenolpyruvate + CO2 -> ? (in C4 plants the enzyme catalyzes the first step of the C4 dicarboxylic acid pathway. In CAM plants the enzyme functions in CO2 fixation) [Embryophyta]
Substrates and products: phosphoenolpyruvate + CO2 -> phosphate + oxaloacetate [Escherichia coli, [Brevibacterium] flavum, Embryophyta, Crassula argentea]
Metals and ions: Co2+ (divalent cation required, Mn2+, Co2+ and Mg2+. Co2+ is less effective than Mg2+ or Mn2+) [Embryophyta]; Mg2+ [Escherichia coli]; Mg2+ (divalent cation required, Mn2+, Co2+ and Mg2+) [Embryophyta]
Activators (+): glucose 6-phosphate (C4 plants and CAM plants) [Embryophyta]
Inhibitors (-): Asp [Embryophyta, Escherichia coli]; diethyl dicarbonate (causes dissociation of the enzyme into dimers and monomers) [Embryophyta]; malate (L-malate) [Embryophyta]; malate [Escherichia coli]; PCMB (causes dissociation of the enzyme into dimers and monomers) [Embryophyta]
Source tissue: leaf (in C4 plants, located in the mesophyll cells) [Embryophyta]
Subunits: dimer (the enzyme exists as tetramer during the night and as a dimer during the day) [Crassula argentea]; tetramer [Escherichia coli]; tetramer (the enzyme exists as tetramer during the night and as a dimer during the day) [Crassula argentea]

Kenealy, W.R.; Zeikus, J.G. Characterization and function of phosphoenolpyruvate carboxylase in Methanobacterium thermoautotrophicum (1982), FEMS Microbiol. Lett., 14, 7-10.
Organisms: Methanothermobacter thermautotrophicus
Natural substrates and products: Phosphoenolpyruvate + CO2 -> ? (the enzyme is involved in autotrophic CO2 fixation)
Substrates and products: phosphoenolpyruvate + CO2 -> phosphate + oxaloacetate; phosphoenolpyruvate + HCO3- -> phosphate + oxaloacetate
Metals and ions: Mg2+ (activates); Mg2+ (Km: 0.8 mM)
KM: 1 mM for HCO3-; 2 mM for phosphoenolpyruvate
pH optimum: 7.4
pH range: 5.7-8 (pH 5.7: about 65% of maximal activity, pH 8.0: about 50% of maximal activity)
Temperature optimum: 50 °C

Winter, K. Properties of phosphoenolpyruvate carboxylase in rapidly prepared, desalted leaf extracts of the Crassulacean acid metabolism plant Mesembryanthemum crystallinum L. (1982), Planta, 154, 298-308.
Organisms: Mesembryanthemum crystallinum
Substrates and products: phosphoenolpyruvate + CO2 -> phosphate + oxaloacetate
KM: enzyme extract from plants after a 12 h dark period or a 12 h light period depending on pH
Source tissue: leaf
pH optimum: 7.5 (enzyme extract from plants after a 12 h dark period); 8 (enzyme extracts from plants after a 12 h light period)

Gold, E.W.; Smith, T.E. Escherichia coli phosphoenolpyruvate carboxylase. Effect of allosteric inhibitors on the kinetic parameters and sedimentation behavior (1974), Arch. Biochem. Biophys., 164, 447-455.
Organisms: Escherichia coli
Substrates and products: phosphoenolpyruvate + CO2 -> phosphate + oxaloacetate
Inhibitors (-): 3-Mercaptopropionate; Asp; citrate; Cys; fumarate; malate; Maleate; succinate; Tartrate

Outlaw, W.H.; Manchester, J.; DiCamelli, C.A. Histochemical approach to properties of Vicia faba guard cell phosphoenolpyruvate carboxylase (1979), Plant Physiol., 64, 269-272.
Organisms: Vicia faba
Substrates and products: phosphoenolpyruvate + CO2 -> phosphate + oxaloacetate
Metals and ions: Mg2+ (activates); Mg2+ (half-maximal activity at 0.1 mM); Mg2+ (Km: 0.1 mM)
Inhibitors (-): NaCl (200 mM, 50% inhibition)
Ki: 200 mM for NaCl
Source tissue: guard cell; leaf; palisade parenchyma
Temperature optimum: 25-35 °C
Thermal stability: 35 °C (instable above)

Holaday, A.S.; Black, C.C. Comparative characterization of phosphoenolpyruvate carboxylase in C3, C4 and C3-C4 intermediate Panicum species (1981), Plant Physiol., 67, 330-334.
Organisms: Coleataenia prionitis, Panicum milioides, Panicum schenckii, Steinchisma decipiens, Steinchisma laxum
Substrates and products: phosphoenolpyruvate + CO2 -> phosphate + oxaloacetate [Panicum milioides, Panicum schenckii, Steinchisma decipiens, Steinchisma laxum, Coleataenia prionitis]; phosphoenolpyruvate + HCO3- -> phosphate + oxaloacetate [Panicum milioides, Steinchisma laxum, Coleataenia prionitis]
Inhibitors (-): malate [Coleataenia prionitis, Panicum milioides, Steinchisma laxum]
KM: 0.3 mM for HCO3- [Coleataenia prionitis]; 0.4-0.8 mM for HCO3- [Panicum milioides, Steinchisma laxum]
Thermal stability: phosphoenolpyruvate, 5 mM, stabilizes the enzyme at 37°C in plant extract [Panicum milioides, Panicum schenckii, Steinchisma decipiens, Steinchisma laxum, Coleataenia prionitis]; malate, 10 mM, protects from inactivation at 55°C, at pH 5.5, but not at pH 8.3 [Panicum milioides, Panicum schenckii, Steinchisma decipiens, Steinchisma laxum, Coleataenia prionitis]
Stability: malate, 10 mM, protects from inactivation at 55°C, at pH 5.5, but not at pH 8.3 [Panicum milioides, Panicum schenckii, Steinchisma decipiens, Steinchisma laxum, Coleataenia prionitis]; phosphoenolpyruvate, 5 mM, stabilizes the enzyme at 37°C in plant extract [Panicum milioides, Panicum schenckii, Steinchisma decipiens, Steinchisma laxum, Coleataenia prionitis]

Peak, J.G.; Peak, M.J. Heterotrophic carbon dioxide fixation by Euglena. Function of phosphoenolpyruvate carboxylase (1981), Biochim. Biophys. Acta, 677, 390-396.
Organisms: Euglena gracilis
Substrates and products: phosphoenolpyruvate + CO2 -> phosphate + oxaloacetate
Inhibitors (-): citrate; succinate
Storage: -14°C, isoenzyme I loses 50% of its activity in presence of ethanol
Purification: partial, 2 isoenzymes: I and II

Sako, Y.; Takai, K.; Uchida, A.; Ishida, Y. Purification and characterization of phosphoenolpyruvate carboxylase from the hyperthermophilic archaeon Methanothermus sociabilis (1996), FEBS Lett., 392, 148-152.
Organisms: Methanothermus sociabilis
Substrates and products: phosphoenolpyruvate + CO2 -> phosphate + oxaloacetate
Cofactors: acetyl-CoA (no effect)
Metals and ions: Mg2+; Mn2+ (activates)
Activators (+): fructose 1,6-bisphosphate (no effect); glucose 6-phosphate (no effect)
KM: 1.3 mM for phosphoenolpyruvate
Specific activity: 2.7 µmol/min/mg
Subunits: tetramer (4 * 60000, SDS-PAGE)
Molecular weight: 60000 Da (4 * 60000, SDS-PAGE); 240000 Da (gel filtration)
pH optimum: 8.5
Temperature optimum: 85 °C
Temperature range: 60-95 °C (60°C: about 30% of maximal activity, 95°C: about 40% of maximal activity)
Thermal stability: 75 °C (2 h, no loss of activity); 80 °C (50% loss of activity after 240 min); 90 °C (50% loss of activity after 20 min); 100 °C (50% loss of activity after 1 min)

Rivoal, J.; Plaxton, W.C.; Turpin, D.H. Purification and characterization of high- and low-molecular-mass isoforms of phosphoenolpyruvate carboxylase from Chlamydomonas reinhardtii. Kinetic structural and immunological evidence that the green algal enzyme is distinct from the prokaryotic and higher plant enzymes (1998), Biochem. J., 331, 201-209.
Organisms: Chlamydomonas reinhardtii, Chlamydomonas reinhardtii CW-15 cc1883
Natural substrates and products: Phosphoenolpyruvate + CO2 -> ? (key enzyme in the supply of carbon skeleton for the assimilation of nitrogen by green algae) [Chlamydomonas reinhardtii, Chlamydomonas reinhardtii CW-15 cc1883]
Substrates and products: phosphoenolpyruvate + CO2 -> phosphate + oxaloacetate [Chlamydomonas reinhardtii, Chlamydomonas reinhardtii CW-15 cc1883]
Activators (+): dihydroxyacetone phosphate (activates) [Chlamydomonas reinhardtii]; glutamine (activates) [Chlamydomonas reinhardtii]
Inhibitors (-): 2-oxoglutarate [Chlamydomonas reinhardtii]; Asp [Chlamydomonas reinhardtii]; Glu [Chlamydomonas reinhardtii]; malate [Chlamydomonas reinhardtii]
Specific activity: 18.11 µmol/min/mg [Chlamydomonas reinhardtii]
Subunits: isoenzyme PEPC2 is a complex between the PEPC catalytic subunit of MW 100000 Da and other immunologically unrelated polypeptides of 50000-700000 Da [Chlamydomonas reinhardtii]; tetramer (4 * 100000, isoenzyme PEPC1, SDS-PAGE) [Chlamydomonas reinhardtii]
Molecular weight: sequencing of the N-terminus, peptide mapping and immunological data suggest that the catalytic subunit of the enzyme is not related to the prokaryotic enzyme and is only distantly related to higher plant C4 and C3 enzymes [Chlamydomonas reinhardtii]; 100000 Da (4 * 100000, isoenzyme PEPC1, SDS-PAGE) [Chlamydomonas reinhardtii]; 400000 Da (low-molecular-mass isoenzyme PEPC1, gel filtration) [Chlamydomonas reinhardtii]; 650000 Da (high-molecular-weight isoenzyme PEPC2, gel filtration) [Chlamydomonas reinhardtii]
Purification: a high-molecular-mass isoform, PEPC2, and a low-molecular-mass isoform, PEPC1 [Chlamydomonas reinhardtii]

Schuller, K.A.; Plaxton, W.C.; Turpin, D.H. Regulation of phosphoenolpyruvate carboxylase from the green alga Selenastrum minutum (1990), Plant Physiol., 93, 1303-1311.
Organisms: Monoraphidium minutum
Substrates and products: phosphoenolpyruvate + CO2 -> phosphate + oxaloacetate
Activators (+): dihydroxyacetone phosphate (isoenzyme PEPC2 is inactivated 6fold by 2.0 mM, 52% activation by isoenzyme PEPC2); glutamine (isoenzyme PEPC1 is inactivated more than 4fold by 2 mM, 8% activation of isoenzyme PEPC2)
Inhibitors (-): 2-oxoglutarate (isoenzyme PEPC1 is more sensitive to inhibition than isoenzyme PEPC2); Asp (isoenzyme PEPC1 is more sensitive to inhibition than isoenzyme PEPC2); Glu (isoenzyme PEPC1 is more sensitive to inhibition than isoenzyme PEPC2)
Specific activity: 0.036 µmol/min/mg (isoenzyme PEPC1); 0.138 µmol/min/mg (isoenzyme PEPC2)
Storage: -80°C, stable for at least 1 month
Purification: partial, 2 isoforms: PEPC1 and PEPC2

Schuller, K.A.; Turpin, D.H.; Plaxton, W.C. Metabolite regulation of partially purified soybean nodule phosphoenolpyruvate carboxylase (1990), Plant Physiol., 94, 1429-1435.
Organisms: Glycine max
Substrates and products: phosphoenolpyruvate + CO2 -> phosphate + oxaloacetate
Metals and ions: phosphate (activates at pH 7 in absence of glycerol, inhibits under other assay conditions)
Activators (+): dihydroxyacetone phosphate (activates at pH 7 in absence of glycerol, but has no effect under other assay conditions); fructose 6-phosphate (activates at pH 7 in absence of glycerol, but has no effect under other assay conditions); glucose 1-phosphate (activates at pH 7 in absence of glycerol, but has no effect under other assay conditions); glucose 6-phosphate (activates at pH 7 in absence of glycerol, but has no effect under other assay conditions)
Inhibitors (-): 2-oxoglutarate (potent inhibitor at pH 7 in absence of glycerol, but its effectiveness is decreased by raising the pH to 8 and/or by adding glycerol); 2-phosphoglycerate; 3-phosphoglycerate; Asp (potent inhibitor at pH 7 in absence of glycerol, but its effectiveness is decreased by raising the pH to 8 and/or by adding glycerol); citrate (potent inhibitor at pH 7 in absence of glycerol, but its effectiveness is decreased by raising the pH to 8 and/or by adding glycerol); Glu (potent inhibitor at pH 7 in absence of glycerol, but its effectiveness is decreased by raising the pH to 8 and/or by adding glycerol); malate (potent inhibitor at pH 7 in absence of glycerol, but its effectiveness is decreased by raising the pH to 8 and/or by adding glycerol); phosphate (activates at pH 7 in absence of glycerol, inhibits under other assay conditions)
Specific activity: 5.2 µmol/min/mg
Source tissue: root nodule
Purification: partial